Organism: Homo sapiens
Source: PhosphoSitePlus regulatory sites

Modified sites with a known effect (1):
- T193 phosphorylation: EPEDTTStFCGTPEY | domain Pkinase | process: transcription, inhibited | note: represses the PCK1 promoter | PMID 28911860

Protein: SGK2 (serum/glucocorticoid regulated kinase 2)
Protein type: EC 2.7.11.1; KINASE; Kinase, protein; Protein kinase, AGC; Protein kinase, Ser/Thr (non-receptor)
UniProt: Q9HBY8
